Pathway figure: Initiator caspases can act as tumor suppressors in an open-wound-like EJS tumor by negatively regulating the JNK pathway
Paper: Non-apoptotic activation of Drosophila caspase-2/9 modulates JNK signaling, the tumor microenvironment, and growth of wound-like tumors. Derek Cui Xu, et al. Cell Rep. ;39(3):110718-110718. PMC9082238, F6
Candidate Drosophila melanogaster genes, from OCR of the figure and alias matching: Egfr, Diap1, On, Off

Caption: Diagrams indicating the signaling profile, tumor size, and hemocyte interactions in EJS (left) and caspase-deficient EJS tumors (right). The Upd positive feedback loop reinforced by the absence of caspase activity (thicker red arrows) promotes JNK signaling, hemocyte proliferation, and tumor growth.
